Microbial Primer: Bacterial energy metabolism
Microbial Primer: Bacterial energy metabolism. Qonita Afinanisa, et al. Microbiology (Reading). 2026;172(4). PMC13095032, F1

Summary of aerobic energy metabolism with a focus on E. coli. (a) Simplified outline of aerobic glucose oxidation. Summary of glycolysis (the EMPP), the citric acid cycle and a simplified respiratory chain. Not all intermediates are shown. The EMPP comprises ten reactions that convert glucose to two pyruvate molecules and yield two ATPs and two NADHs per glucose. It should be noted that two ATP molecules are initially consumed per molecule of glucose, with the final generation of four ATP molecules, resulting in an overall yield of two ATPs. The citric acid cycle oxidizes the carbon in pyruvate to CO2, yielding two GTPs per glucose plus reducing power in the form of NADH and FADH2. Reducing power from NADH and FADH2 is fed into the respiratory chain through dehydrogenases, which reduce the quinone (Q) pool to quinols (QH2). The reduced quinols then pass electrons to the terminal oxidases, which reduce terminal electron acceptors (O2 in the case of aerobic respiration). Protons are pumped across the inner membrane, generating the PMF, which is used to drive ATP synthesis as well as other functions, such as transporters. (b) Summary of sugar metabolic pathways. The three glycolytic pathways are the EMPP, EDP and PPP. Abbreviated intermediate names and the number of carbons in each molecule are: F6P (six carbons), G3P (three carbons), 6PG (six carbons), Ru5P (five carbons), X5P (five carbons), R5P (five carbons), S7P (seven carbons) and E4P (four carbons). Not all steps and intermediates are shown for clarity. (c) Outline of the aerobic respiratory chain in E. coli. Selected dehydrogenases are shown on the left (some alternative dehydrogenases are not shown for clarity), the quinol pool in the centre (comprising three quinols) and the three terminal oxidases on the right, summarizing their enzymatic features and aspects of regulation below. E4P, erythrose-4-phosphate; EDP, Entner–Doudoroff pathway; F6P, fructose-6-phosphate; G3P, glyceraldehyde-3-phosphate; GTP, guanosine triphosphate; 6 PG, 6-phosphogluconate; PPP, pentose phosphate pathway; R5P, ribose-5-phosphate; Ru5P, ribulose-5-phosphate; S7P, sedoheptulose 7-phosphate; SDH, succinate dehydrogenase; X5P, xylose-5-phosphate
